Organism: Homo sapiens
EC: 2.4.1.17

Reactions catalysed
Testosterone => Testosterone glucuronide

Function
UDPGT is of major importance in the conjugation and subsequent elimination of potentially toxic xenobiotics and endogenous compounds. The major substrates of this isozyme are eugenol > 4-methylumbelliferone > dihydrotestosterone (DHT) > androstane-3-alpha,17-beta-diol (3-alpha-diol) > testosterone > androsterone (ADT).

Enzyme or complex: UDP-glucuronosyltransferase 2B17 (UGT2B17, UniProt O75795)